MNXR150631: 4,4'-diapophytoene synthase

Reaction: diphosphate (MNXM11) + 15-cis-4,4'-diapophytoene (MNXM728147) = presqualene diphosphate (MNXM738583)
Mass and charge balanced.
Compounds:
- diphosphate (MNXM11; chebi:33019), HO7P2, charge -3, SMILES [H]OP(=O)([O-])OP(=O)([O-])[O-]
- 15-cis-4,4'-diapophytoene (MNXM728147; chebi:62738), C30H48, charge 0, SMILES CC(C)=CCC/C(C)=C/CC/C(C)=C/C=C\C=C(/C)CC/C=C(\C)CCC=C(C)C
- presqualene diphosphate (MNXM738583; metacycM:CPD-465), C30H49O7P2, charge -3, SMILES CC(C)=CCC/C(C)=C/CC/C(C)=C/[C@H]1[C@H](COP(=O)([O-])OP(=O)([O-])[O-])[C@]1(C)CC/C=C(\C)CCC=C(C)C
EC numbers: 2.5.1.96 (4,4'-diapophytoene synthase)

The same reaction in each source database:
- MetaCyc RXN-9301 (4,4'-diapophytoene synthase): presqualene diphosphate => 15-cis-4,4'-diapophytoene + diphosphate
- ModelSEED rxn16635 (presqualene-diphosphate diphosphate-lyase (15-cis-4,4'-diapophytoene-forming); 4,4'-diapophytoene synthase; R09793): Presqualene diphosphate = PPi + H+ + Dehydrosqualene
